TreR - Lactobacillaceae
Lactobacillaceae, RegPrecise 3

Biological process: Trehalose utilization
Effector: Trehalose-6-phosphate
Regulator family: GntR/Others
Regulator type: Transcription factor
Regulation mode: repressor
Genomes: Leuconostoc mesenteroides subsp. mesenteroides ATCC 8293 (3 genes); Oenococcus oeni PSU-1 (3 genes); Lactobacillus plantarum WCFS1 (3 genes); Lactobacillus johnsonii NCC 533 (3 genes); Lactobacillus acidophilus NCFM (3 genes); Pediococcus pentosaceus ATCC 25745 (3 genes); Lactobacillus sakei subsp. sakei 23K (3 genes); Lactobacillus casei ATCC 334 (3 genes); Lactobacillus salivarius subsp. salivarius UCC118 (3 genes); Lactobacillus rhamnosus GG (3 genes)
Most common sites: TAACTAGTACGTACAAGTTG, AAAGTTGTACGTACAAGTGA, CAACTTGTCTAAACAAGTCT, ATACTTGTCTGTACAAGTTG, ACACTTGATTAGACAAGTAA, CAACTTGTACAGACAAGTAT

Regulated gene orthologs, most conserved first:
- treP (Trehalose-specific PTS system, EIIABC component (EC 2.7.1.69)): 10 of 10 genomes (LEUM_0507, OEOE_1342, lp_0264, LJ0760, LBA1012, PEPE_1804, LSA1200, LSEI_0631, LSL_1512, LGG_00603)
- treA (Trehalose-6-phosphate hydrolase (EC 3.2.1.93)): 10 of 10 genomes (LEUM_0509, OEOE_1340, lp_0263, LJ0758, LBA1014, PEPE_1806, LSA1199, LSEI_0630, LSL_1514, LGG_00602)
- treR (Trehalose utilization transcriptional repressor TreR, GntR family): 8 of 10 genomes (lp_0262, LJ0759, LBA1013, PEPE_1805, LSA1201, LSEI_0629, LSL_1513, LGG_00601)
